EC 4.1.2.38: benzoin aldolase (BRENDA) (part 2 of 2)
Reaction: 2-hydroxy-1,2-diphenylethanone = 2 benzaldehyde
Purification in Pseudomonas fluorescens: strain biovar I, partial [Gonzales 1989]; nickel-affinity HiTrap agarose column chromatography and Sephadex S-200 gel filtration [Maraite 2007]; immobilized metal ion chromatography, after which the enzyme shows only 35-45% of its activity, however, activity is completely regained after incubation in the presence of Mg2+ and thiamine diphosphate [Janzen 2006]; using Ni2+-affinity chromatography [Zavrel 2008]; Ni-Sepharose column chromatography [Van Den Wittenboer 2010]
Application in Pseudomonas fluorescens: synthesis (stereoselective synthesis of novel benzoins catalysed by benzaldehyde lyase in a gel-stabilised two-phase system. (R)-1,2-di(3-furanyl)-2-hydroxyethanone, (R)-2-hydroxy-1,2-di(3-thienyl) ethanone, (R)-1,2-di(4-ethoxyphenyl)-2-hydroxyethanone, (R)-1,2-di(3-ethoxyphenyl)-2-hydroxyethanone, (R)-2-hydroxy-1,2-di(3-tolyl)ethanone, and (R)-1,2-di(benzofuran-2-yl)-2-hydroxyethanone are prepared with yields up to 31.8% and enantiomeric excess of more than 99%) [Hischer 2005]; synthesis (the enzyme is a tool in chemoenzymatic synthesis of chiral alpha-hydroxyketones) [Brandt 2008]
Names used in Pseudomonas fluorescens: BAL [Hischer 2005, Maraite 2007, Hildebrand 2007, Ansorge-Schumacher 2006, Kuehl 2007, Knoll 2006, Mikolajek 2007a, Calik 2006, Dominguez de Maria 2007, Mikolajek 2007b, Dominguez de Maria 2006, Stillger 2006, Dominguez de Maria 2008, Chakraborty 2008, Brandt 2008, Zavrel 2008, Schmidt 2009, Mikolajek 2009, Brandt 2010, Wiemann 2009, Natalia 2011, Van Den Wittenboer 2010, Mueller 2013, Hernandez 2017, Zhang 2014]; BAL [Maugeri 2014]; benzaldehyde lyase (the wild type enzyme does not show any decarboxylase activity towards 2-keto acids) [Janzen 2006]; benzaldehyde lyase [Mikolajek 2007b, Dominguez de Maria 2006, Stillger 2006, Dominguez de Maria 2008, Chakraborty 2008, Brandt 2008, Zavrel 2008, Schmidt 2009, Mikolajek 2009, Brandt 2010, Wiemann 2009, Natalia 2011, Van Den Wittenboer 2010, Hernandez 2017, Zhang 2014, Maugeri 2014]; benzoin aldolase [Chakraborty 2008]; BznB [Mueller 2013]

Protein in Rhodococcus erythropolis: studied in [Peng 2021]
Substrates and products in Rhodococcus erythropolis: 2 1H-indazole-6-carbaldehyde -> (2R)-2-hydroxy-1,2-di(1H-indazol-6-yl)ethan-1-one [Peng 2021]; 2 1H-pyrrole-2-carbaldehyde -> (2R)-2-hydroxy-1,2-di(1H-pyrrol-2-yl)ethan-1-one [Peng 2021]; 2 2-furaldehyde -> (R)-2,2'-furoin [Peng 2021]; 2 3-hydroxy-4-methoxybenzaldehyde -> (2R)-2-hydroxy-1,2-bis(3-hydroxy-4-methoxyphenyl)ethan-1-one [Peng 2021]; 2 4-formylbenzonitrile -> 4,4'-[(1R)-1-hydroxy-2-oxoethane-1,2-diyl]dibenzonitrile [Peng 2021]; 2 4-hydroxy-3-methoxybenzaldehyde -> (2R)-2-hydroxy-1,2-bis(4-hydroxy-3-methoxyphenyl)ethan-1-one [Peng 2021]; 2 4-hydroxybenzaldehyde -> (2R)-2-hydroxy-1,2-bis(4-hydroxyphenyl)ethan-1-one [Peng 2021]; 2 4-nitrobenzaldehyde -> (2R)-2-hydroxy-1,2-bis(4-nitrophenyl)ethan-1-one [Peng 2021]; 2 benzaldehyde -> benzoin [Peng 2021]; 2 naphthalene-2-carbaldehyde -> (2R)-2-hydroxy-1,2-di(naphthalen-2-yl)ethan-1-one [Peng 2021]; 2 phenanthrene-9-carbaldehyde -> (2R)-2-hydroxy-1,2-di(phenanthren-9-yl)ethan-1-one [Peng 2021]; 2 pyridine-3-carbaldehyde -> (2R)-2-hydroxy-1,2-di(pyridin-3-yl)ethan-1-one [Peng 2021]; 2-furaldehyde + 2,2-dimethoxyacetaldehyde -> (2R)-1-(furan-2-yl)-2-hydroxy-3,3-dimethoxypropan-1-one [Peng 2021]; 4-nitrobenzaldehyde + 2,2-dimethoxyacetaldehyde -> (2R)-2-hydroxy-3,3-dimethoxy-1-(4-nitrophenyl)propan-1-one [Peng 2021]; benzaldehyde + 2,2-dimethoxyacetaldehyde -> (2R)-2-hydroxy-3,3-dimethoxy-1-phenylpropan-1-one [Peng 2021]; naphthalene-2-carbaldehyde + 2,2-dimethoxyacetaldehyde -> (2R)-2-hydroxy-3,3-dimethoxy-1-(naphthalen-2-yl)propan-1-one [Peng 2021]; pyridine-3-carbaldehyde + 2,2-dimethoxyacetaldehyde -> (2R)-2-hydroxy-3,3-dimethoxy-1-(pyridin-3-yl)propan-1-one [Peng 2021]
kcat in Rhodococcus erythropolis: 3-6 s-1 for benzaldehyde (mutant Q112L/E393Y/S416G/T479F, pH 8, 30°C) [Peng 2021]; 15 s-1 for benzaldehyde (wild-type, pH 8, 30°C) [Peng 2021]; 45 s-1 for benzaldehyde (mutant Q112L/E393Y/S416G/T479F, pH 8, 30°C) [Peng 2021]
Variants in Rhodococcus erythropolis: Q112A/E393A/S416G/T479A (variant with larger but less polar binding site) [Peng 2021]; Q112L/E393Y/S416G/T479F (variant with binding site matched to Pseudomonas fluorescens enzyme) [Peng 2021]
Thermal stability in Rhodococcus erythropolis: 59.7 °C (wild-type, T50 value, i.e. 50% residual activity after 10 min) [Peng 2021]; 66 °C (mutant Q112L/E393Y/S416G/T479F , T50 value, i.e. 50% residual activity after 10 min) [Peng 2021]; 68.4 °C (mutant Q112A/E393A/S416G/T479A, T50 value, i.e. 50% residual activity after 10 min) [Peng 2021]
Crystal structure in Rhodococcus erythropolis: homology modeling shows a homotetrameric structure which can be described as a dimer of a dimers with four active sites [Peng 2021]
Cloning in Rhodococcus erythropolis: expression in Escherichia coli [Peng 2021]
Application in Rhodococcus erythropolis: synthesis ((R)-benzoin is synthesized from benzaldehyde using the most stable variant immobilized in packed-bed reactors via the SpyCatcher/SpyTag system. Over a period of seven days, (R)-benzoin is produced with a stable spacetime-yield of 9.3 mmol/l and day) [Peng 2021]

Protein in synthetic construct: studied in [Calik 2009a, Kaya-Celiker 2009, Calik 2009b, Sopaci 2009]
Substrates and products in synthetic construct: benzoin -> benzaldehyde + benzaldehyde [Calik 2009a, Kaya-Celiker 2009, Calik 2009b]; benzaldehyde + benzaldehyde -> (R)-benzoin (immobilized BAL mediated reaction, conversion is low; product: i.e. 2-hydroxy-1,2-diphenylethan-1-one) [Sopaci 2009]; (R)-benzoin and acetaldehyde are converted in an immobilized BAL mediated reaction to 2-hydroxy-1,2-diphenylethan-1-one and (R)-2-hydroxy-1-phenylpropanone [Sopaci 2009]; p-anisaldehyde + dimethoxy acetaldehyde -> (R)-2-hydroxy-3,3-dimethoxy-1-(4-methoxyphenyl)propan-1-one (immobilized BAL mediated reaction) [Sopaci 2009]
Cofactors in synthetic construct: thiamine diphosphate [Calik 2009a, Sopaci 2009]
Metals and ions in synthetic construct: Mg2+ [Calik 2009a, Sopaci 2009]
Activators (+) in synthetic construct: at fed-batch operation FBO1 (when air-flow rate decreases considerably), feed is given to the system in pulses in such a way that pretreated-beet molasses concentration increases by 10 kg/m3 (containing 2.5 g/L glucose and 2.5 g/L fructose), FBO2 (when fructose and glucose are completely utilized, pretreated-beet molasses is pulse-fed and its concentration increases by 10 g/L), and FBO3 conditions, almost the same BAL volumetric activities are obtained. Fed-batch operation FBO3 is the best feeding strategy because in FBO3 with the decreased amount of pretreated-beet molasses (6 g/L), shift response time from glucose to fructose consumption is avoided, and glucose and fructose consumptions are well correlated with air-flow rate, and the highest cell concentration (8.04 g/L) and BAL (2,315 U/mL) production are obtained (t=24 h) with the highest substrate yield on cell and product formation [Calik 2009a]; highest cell concentration (3.0 kg/m3) and volumetric BAL activity (1095 U/cm3) is obtained at constant dissolved oxygen concentrations of 0.08 mol/m3. Oxygen consumption and glucose consumption for maintenance are changed proportionally and inverse proportionally with the BAL production, respectively. Highest activity is obtained by Escherichia coli BL21 (DE3) pLySs carrying pRSETA::bal as 910 U/cm3. Activity values obtained for Escherichia coli BL21 (DE3) pLySs harboring modified pUC18::bal, Escherichia coli K12 having modified pUC18::bal and Escherichia coli JM 109 containing pRSETA::bal, and Escherichia coli JM 109 carrying modified pUC18::bal are 760, 745, 375, and 375 U/cm3, respectively [Kaya-Celiker 2009]; galactose (isopropyl-beta-D-thiogalactopyranoside addition is not required to induce recombinant protein production as galactose, one of the monomers of trisaccharide raffinose present in the beet molasses (1.2%), induces the lac promoter) [Calik 2009b]; highest cell concentration and BAL activity are obtained as CX = 5.3 g/L and A = 1617 U/cm3, respectively, in the medium containing 30 g/L pretreated beet molasses consisting of 7.5 g/L glucose and 7.5 g/L fructose [Calik 2009b]; benzaldehyde (no activity with 200 mg m/L benzaldehyde. Reaction conducted with 50 mg benzaldehyde results in a 90% conversion after 45 min) [Sopaci 2009]
Inhibitors (-) in synthetic construct: Benzoin (product inhibition) [Sopaci 2009]; immobilization of BAL to surface-modified magnetic particles with affinity ligand binding [Sopaci 2009]
Cloning in synthetic construct: expressed from pRSETA::balHIS in Escherichia coli BL21(DE3)pLySs [Calik 2009a]; expression in Escherichia coli BL21 (DE3) pLySs and Escherichia coli JM109 carrying pRSETA::bal. Expression in Escherichia coli K12, Escherichia coli BL21 (DE3) pLySs and Escherichia coli JM109 carrying modified pUC18::bal [Kaya-Celiker 2009]; expressed in Escherichia coli BL21(DE3)pLySs carrying pRSETA::balHIS [Calik 2009b]; expressed in Escherichia coli BL21(DE3)pLysS containing the pUC19-BAL-HIS construct [Sopaci 2009]
Purification in synthetic construct: by Ni2+-NTA affinity column, to purity [Sopaci 2009]
Names used in synthetic construct: BAL [Calik 2009a, Kaya-Celiker 2009, Calik 2009b, Sopaci 2009]; benzaldehyde lyase [Calik 2009a, Kaya-Celiker 2009, Calik 2009b, Sopaci 2009]

Protein in Escherichia coli: SG13009/BALHIS [Kurlemann 2004]; studied in [Oelceroglu 2008]
Natural substrates and products in Escherichia coli: 2-hydroxy-1,2-diphenylethanone <=> benzaldehyde [Oelceroglu 2008]
Substrates and products in Escherichia coli: benzaldehyde + acetaldehyde -> (R)-2-hydroxy-1-phenyl-propanone [Kurlemann 2004]
Cofactors in Escherichia coli: thiamine diphosphate [Oelceroglu 2008]
Metals and ions in Escherichia coli: Mg2+ [Oelceroglu 2008]
Cloning in Escherichia coli: expression in Escherichia coli cells [Oelceroglu 2008]
Application in Escherichia coli: synthesis (application of benzaldehyde lyase as a heterogeneous catalyst in the continuous synthesis (in a packed bed in a continously operated plug flow reactor for over 140 h) of the chiral 2-hydroxy ketone (R)-2-hydroxy-1-phenyl-propanone) [Kurlemann 2004]
Names used in Escherichia coli: benzaldehyde lyase [Oelceroglu 2008]

Protein in Rhodococcus erythropolis R138: studied in [Peng 2021]
Substrates and products in Rhodococcus erythropolis R138: 2 1H-indazole-6-carbaldehyde -> (2R)-2-hydroxy-1,2-di(1H-indazol-6-yl)ethan-1-one [Peng 2021]; 2 1H-pyrrole-2-carbaldehyde -> (2R)-2-hydroxy-1,2-di(1H-pyrrol-2-yl)ethan-1-one [Peng 2021]; 2 2-furaldehyde -> (R)-2,2'-furoin [Peng 2021]; 2 3-hydroxy-4-methoxybenzaldehyde -> (2R)-2-hydroxy-1,2-bis(3-hydroxy-4-methoxyphenyl)ethan-1-one [Peng 2021]; 2 4-formylbenzonitrile -> 4,4'-[(1R)-1-hydroxy-2-oxoethane-1,2-diyl]dibenzonitrile [Peng 2021]

Protein in Escherichia coli SG13009/BALHIS: SG13009/BALHIS [Kurlemann 2004]
Substrates and products in Escherichia coli SG13009/BALHIS: benzaldehyde + acetaldehyde -> (R)-2-hydroxy-1-phenyl-propanone [Kurlemann 2004]

References:
[Gonzales 1989] Gonzales, B.; Vicuna, R. Benzaldehyde lyase, a novel thiamine PPi-requiring enzyme, from Pseudomonas fluorescens biovar I (1989), J. Bacteriol., 171, 2401-2405.
[Kurlemann 2004] Kurlemann, N.; Liese, A. Immobilization of benzaldehyde lyase and its application as a heterogeneous catalyst in the continuous synthesis of a chiral 2-hydroxy ketone (2004), Tetrahedron, 15, 2955-2958.
[Hischer 2005] Hischer, T.; Gocke, D.; Fernandez, M.; Hoyos, P.; Alcantara, A.R.; Sinisterra, J.V.; Hartmeier, W.; Ansorge-Schumacher, M.B. Stereoselective synthesis of novel benzoins catalysed by benzaldehyde lyase in a gel-stabilised two-phase system (2005), Tetrahedron, 61, 7378-7383.
[Maraite 2007] Maraite, A.; Schmidt, T.; Ansoerge-Schumacher, M.B.; Brzozowski, A.M.; Grogan, G. Structure of the ThDP-dependent enzyme benzaldehyde lyase refined to 1.65 A resolution (2007), Acta Crystallogr. Sect. F, F63, 546-548.
[Janzen 2006] Janzen, E.; Mueller, M.; Kolter-Jung, D.; Kneen, M.M.; McLeish, M.J.; Pohl, M. Characterization of benzaldehyde lyase from Pseudomonas fluorescens: A versatile enzyme for asymmetric C-C bond formation (2006), Bioorg. Chem., 34, 345-361.
[Hildebrand 2007] Hildebrand, F.; Kuehl, S.; Pohl, M.; Vasic-Racki, D.; Mueller, M.; Wandrey, C.; Luetz, S. The production of (R)-2-hydroxy-1-phenyl-propan-1-one derivatives by benzaldehyde lyase from Pseudomonas fluorescens in a continuously operated membrane reactor (2007), Biotechnol. Bioeng., 96, 835-843.
[Ansorge-Schumacher 2006] Ansorge-Schumacher, M.B.; Greiner, L.; Schroeper, F.; Mirtschin, S.; Hischer, T. Operational concept for the improved synthesis of (R)-3,3-furoin and related hydrophobic compounds with benzaldehyde lyase (2006), Biotechnol. J., 1, 564-568.
[Kuehl 2007] Kuehl, S.; Zehentgruber, D.; Pohl, M.; Mueller, M.; Luetz, S. Process development for enzyme catalysed asymmetric C-C-bond formation (2007), Chem. Eng. Sci., 62, 5201-5205.
[Knoll 2006] Knoll, M.; Mueller, M.; Pleiss, J.; Pohl, M. Factors mediating activity, selectivity, and substrate specificity for the thiamin diphosphate-dependent enzymes benzaldehyde lyase and benzoylformate decarboxylase (2006), Chembiochem, 7, 1928-1934.
[Mikolajek 2007a] Mikolajek, R.; Spiess, A.C.; Pohl, M.; Lamare, S.; Buechs, J. An activity, stability and selectivity comparison of propioin synthesis by thiamine diphosphate-dependent enzymes in a solid/gas bioreactor (2007), Chembiochem, 8, 1063-1070.
[Calik 2006] Calik, P.; Yilgoer, P.; Demir, A.S. Influence of controlled-pH and uncontrolled-pH operations on recombinant benzaldehyde lyase production by Escherichia coli (2006), Enzyme Microb. Technol., 38, 617-627.
[Dominguez de Maria 2007] Dominguez de Maria, P.; Pohl, M.; Gocke, D.; Groeger, H.; Trauthwein, H.; Stillger, T.; Walter, L.; Mueller, M. Asymmetric synthesis of aliphatic 2-hydroxy ketones by enzymatic carboligation of aldehydes (2007), Eur. J. Org. Chem., 2007, 2940-2944.
[Mikolajek 2007b] Mikolajek, R.; Spiess, A.C.; Buechs, J. Feasibility of gas/solid carboligation: conversion of benzaldehyde to benzoin using thiamine diphosphate-dependent enzymes (2007), J. Biotechnol., 129, 723-725.
[Dominguez de Maria 2006] Dominguez de Maria, P.; Stillger, T.; Pohl, M.; Wallert, S.; Drauz, K.; Groeger, H.; Trauthwein, H.; Liese, A. Preparative enantioselective synthesis of benzoins and (R)-2-hydroxy-1-phenylpropanone using benzaldehyde lyase (2006), J. Mol. Catal. B, 38, 43-47.
[Stillger 2006] Stillger, T.; Pohl, M.; Wandrey, C.; Liese, A. Reaction engineering of benzaldehyde lyase from Pseudomonas fluorescens catalyzing enantioselective C-C bond formation (2006), Org. Proc. Res. Dev., 10, 1172-1177.
[Dominguez de Maria 2008] Dominguez de Maria, P.; Stillger, T.; Pohl, M.; Kiesel, M.; Liese, A.; Groeger, H.; Trauthwein, H. Enantioselective C-C bond ligation using recombinant Escherichia coli-whole-cell biocatalysts (2008), Adv. Synth. Catal., 350, 165-173.
[Chakraborty 2008] Chakraborty, S.; Nemeria, N.; Yep, A.; McLeish, M.J.; Kenyon, G.L.; Jordan, F. Mechanism of benzaldehyde lyase studied via thiamin diphosphate-bound intermediates and kinetic isotope effects (2008), Biochemistry, 47, 3800-3809.
[Brandt 2008] Brandt, G.S.; Nemeria, N.; Chakraborty, S.; McLeish, M.J.; Yep, A.; Kenyon, G.L.; Petsko, G.A.; Jordan, F.; Ringe, D. Probing the active center of benzaldehyde lyase with substitutions and the pseudosubstrate analogue benzoylphosphonic acid methyl ester (2008), Biochemistry, 47, 7734-7743.
[Zavrel 2008] Zavrel, M.; Schmidt, T.; Michalik, C.; Ansorge-Schumacher, M.; Marquardt, W.; Buechs, J.; Spiess, A.C. Mechanistic kinetic model for symmetric carboligations using benzaldehyde lyase (2008), Biotechnol. Bioeng., 101, 27-38.
[Oelceroglu 2008] Oelceroglu, A.H.; Calik, P.; Yilmaz, L. Development of enhanced ultrafiltration methodologies for the resolution of racemic benzoin (2008), J. Membr. Sci., 322, 446-452.
[Calik 2009a] Calik, P.; Levent, H. Effects of pulse feeding of beet molasses on recombinant benzaldehyde lyase production by Escherichia coli BL21(DE3) (2009), Appl. Microbiol. Biotechnol., 85, 65-73.
[Schmidt 2009] Schmidt, T.; Zavrel, M.; Spiess, A.; Ansorge-Schumacher, M.B. Biochemical peculiarities of benzaldehyde lyase from Pseudomonas fluorescens Biovar I in the dependency on pH and cosolvent concentration (2009), Bioorg. Chem., 37, 84-89.
[Kaya-Celiker 2009] Kaya-Celiker, H.; Angardi, V.; Calik, P. Regulatory effects of oxygen transfer on overexpression of recombinant benzaldehyde lyase production by Escherichia coli BL21 (DE3) (2009), Biotechnol. J., 4, 1066-1076.
[Mikolajek 2009] Mikolajek, R.J.; Spiess, A.C.; Pohl, M.; Buechs, J. Propioin synthesis using thiamine diphosphate-dependent enzymes (2009), Biotechnol. Prog., 25, 132-138.
[Brandt 2010] Brandt, G.S.; Kneen, M.M.; Petsko, G.A.; Ringe, D.; McLeish, M.J. Active-site engineering of benzaldehyde lyase shows that a point mutation can confer both new reactivity and susceptibility to mechanism-based inhibition (2010), J. Am. Chem. Soc., 132, 438-439.
[Calik 2009b] Calik, P.; Levent, H. Effects of pretreated beet molasses on benzaldehyde lyase production by recombinant Escherichia coli BL21(DE3)pLySs (2009), J. Appl. Microbiol., 107, 1536-1541.
[Wiemann 2009] Wiemann, L.O.; Buthe, A.; Klein, M.; van den Wittenboer, A.; Daehne, L.; Ansorge-Schumacher, M.B. Encapsulation of synthetically valuable biocatalysts into polyelectrolyte multilayer systems (2009), Langmuir, 25, 618-623.
[Sopaci 2009] Sopaci, S.B.; Simsek, I.; Tural, B.; Volkan, M.; Demir, A.S. Carboligation reactions with benzaldehyde lyase immobilized on superparamagnetic solid support (2009), Org. Biomol. Chem., 7, 1658-1664.
[Natalia 2011] Natalia, D.; Kohlmann, C.; Ansorge-Schumacher, M.B.; Greiner, L. Direct spectrophotometric assay for benzaldehyde lyase activity (2011), Biotechnol. Res. Int., 2011, 478925.
[Van Den Wittenboer 2010] Van Den Wittenboer, A.; Niemeijer, B.; Karmee, S.; Ansorge-Schumacher, M. Systematic assessment of the stability of benzaldehyde lyase in aqueous-organic biphasic systems and its stabilization by modification with methoxy-poly(ethylene) glycol (2010), J. Mol. Catal. B, 67, 208-213.
[Mueller 2013] Mueller, C.R.; Perez-Sanchez, M.; Dominguez de Maria, P. Benzaldehyde lyase-catalyzed diastereoselective C-C bond formation by simultaneous carboligation and kinetic resolution (2013), Org. Biomol. Chem., 11, 2000-2004.
[Hernandez 2017] Hernandez, K.; Parella, T.; Petrillo, G.; Uson, I.; Wandtke, C.M.; Joglar, J.; Bujons, J.; Clapes, P. Intramolecular benzoin reaction catalyzed by benzaldehyde lyase from Pseudomonas fluorescens biovar I (2017), Angew. Chem. Int. Ed. Engl., 56, 5304-5307 .
[Zhang 2014] Zhang, J.; Sheng, X.; Hou, Q.; Liu, Y. Theoretical investigation on the dissociation of (R)-benzoin catalyzed by benzaldehyde lyase (2014), Int. J. Quantum Chem., 114, 375-382 .
[Maugeri 2014] Maugeri, Z.; Dominguez De Maria, P. Benzaldehyde lyase (BAL)-catalyzed enantioselective CC bond formation in deep-eutectic-solvents-buffer mixtures (2014), J. Mol. Catal. B, 107, 120-123 .
[Peng 2021] Peng, M.; Siebert, D.L.; Engqvist, M.K.M.; Niemeyer, C.M.; Rabe, K.S. Modeling-assisted design of thermostable benzaldehyde lyases from Rhodococcus erythropolis for continuous production of alpha-hydroxy ketones (2021), Chembiochem, 23, e202100468.